# Tenuazonic acid
KEGG compound C08511
Also called: (5S,8S)-3-Acetyl-5-sec-butylpyrrolidine-2,4-dione

Properties
- Formula: C10H15NO3
- Exact mass: 197.1052
- Mol weight: 197.23

Reactions
- ATP + L-Isoleucine + Acetoacetyl-CoA <=> AMP + Diphosphate + Tenuazonic acid + CoA (R11723, EC 6.3.2.50)

Classification
- Natural toxins > Fungal toxins > Mycotoxins > Others

Comment
- keto-form [PMID:23474405]

Cross-references
- CAS: 27778-66-1
- PubChem: 10704
- ChEBI: 9440
- KNApSAcK: C00001554
- J-GLOBAL: J356.638B
